# STXBP3 (syntaxin binding protein 3)

Organism: Homo sapiens
Source: PhosphoSitePlus regulatory sites

Modified sites with a known effect (1):
- Y521 phosphorylation: RQKPRANyLEDRKNG | domain Sec1 | function: molecular association, regulation; intracellular localization | note: molecular switch for SNARE complex formation ; localization to the plasma membrane | PMID 24469400

Protein type: Vesicle
UniProt: O00186
